Pathway figure: Phosphorylation of ASPP2 by RAS/MAPK Pathway Is Critical for Its Full Pro-Apoptotic Function
Paper: Phosphorylation of ASPP2 by RAS/MAPK Pathway Is Critical for Its Full Pro-Apoptotic Function. Nadia Godin-Heymann, et al. PLoS One. 2013;8(12):e82022. PMC3847091, Figure 5

Caption: ASPP2 binds active RAS at the plasma membrane, thereby increasing RAS signaling to its downstream pathway effectors Raf/MAPK. Activated MAPK phosphorylates ASPP2 which can then relocate to the nucleus and activate p53 pro-apoptotic signaling.
